Type: protein
Organism: Homo sapiens

Curated causal relations that act on it:
- HLA-G (HLA class I histocompatibility antigen, alpha chain G) up-regulates [this protein] by binding.
  Evidence (PMID 10190900; Homo sapiens): Recombinant soluble [this protein] binds to cells expressing hla-g but not to cells expressing other hla class i molecules.

Regulated entity: KIR2DL4
Identifier: Q99706
Protein name: Killer cell immunoglobulin-like receptor 2DL4